RNGTT: pathway-derived functional interactions
Reactome functional interaction network. Organism: Homo sapiens.

RNGTT is functionally linked, without direction, to [same complex, shared input] CCNH, CDK7, ERCC2, ERCC3, GTF2F1, GTF2F2, GTF2H1, GTF2H2, GTF2H3, GTF2H4, GTF2H5, MNAT1, POLR2A, POLR2B, POLR2C, POLR2D, POLR2E, POLR2F, POLR2G, POLR2H, POLR2I, POLR2J, POLR2K, POLR2L, RNMT, SUPT5H.